Reaction: H2O + N-Succinyl-L-leucine <-> L-Leucine + Succinate (SABIO-RK)
MetaNetX Reaction: MNXR133966

Geobacillus kaustophilus: In linear amides (EC 3.5.1), GK0924 (Q5L1H1). Source: Evolution of enzymatic activities in the enolase superfamily: N-succinylamino acid racemase and a new pathway for the irreversible conversion of D- to L-amino acids (PMID 16584181).
  H2O + N-Succinyl-L-leucine => L-Leucine + Succinate; recombinant; pH 7.4, 25 °C; Km(N-Succinyl-L-leucine) 0.13 ± 0.02 M, kcat 3.6 ± 0.3 s^-1, kcat/Km(N-Succinyl-L-leucine) 2.9e+04 ± 6000 M^-1 s^-1